Curated chemical-gene interactions, Comparative Toxicogenomics Database
Organism: Torpedo marmorata

The compound affects the activity of protein:
- ACHE (PMID 3075)

Interactions in context:
- ACHE protein results in increased hydrolysis of the compound (PMID 3075)
- the compound results in increased activity of [CHRNA1 protein binds to CHRNB1 protein binds to CHRNG protein binds to CHRND protein] (PMID 23146756)
- poly-APS inhibits the reaction [the compound results in increased activity of [CHRNA1 protein binds to CHRNB1 protein binds to CHRNG protein binds to CHRND protein]] (PMID 23146756)

Compound: Acetylcholine (MeSH D000109)
